MNXR157990: Water And Glycerol Transport by Aqp

Reaction: glycerol (MNXM89612) [side 1] + H2O (WATER) [side 1] = glycerol (MNXM89612) [side 2] + H2O (WATER) [side 2]
Mass and charge balanced. Transport between compartments.
Compounds:
- glycerol (MNXM89612; chebi:17754), C3H8O3, charge 0, SMILES OCC(O)CO
- H2O (WATER; mnx:WATER), H2O, charge 0, SMILES [H]O[H]

The same reaction in each source database:
- BiGG H2OGLYAQPt (Water And Glycerol Transport by Aqp): Glycerol [cytosol] + H2O H2O [cytosol] = Glycerol [extracellular] + H2O H2O [extracellular]
- VMH H2OGLYAQPt: Water [extracellular] + Glycerol [extracellular] => Water [cytosol] + Glycerol [cytosol]
